Group 3 secretory phospholipase A2 (gene PLA2G3, UniProt Q8BZT7, HMDBP13918); also called Group III secretory phospholipase A2, Phosphatidylcholine 2-acylhydrolase 3, GIII sPLA2, sPLA2-III

Organism: Mus musculus
EC: 3.1.1.4
Specific function: Secretory calcium-dependent phospholipase A2 that primarily targets extracellular phospholipids. Hydrolyzes the ester bond of the fatty acyl group attached at sn-2 position of phospholipids without apparent head group selectivity (PubMed:20424323). Contributes to phospholipid remodeling of low-density lipoprotein (LDL) and high-density lipoprotein (HDL) particles. Hydrolyzes LDL phospholipids releasing unsaturated fatty acids that regulate macrophage differentiation toward foam cells (By similarity). May act in an autocrine and paracrine manner (PubMed:23624557). Secreted by immature mast cells, acts on nearby fibroblasts upstream to PTDGS to synthesize prostaglandin D2 (PGD2), which in turn promotes mast cell maturation and degranulation via PTGDR (PubMed:23624557). Secreted by epididymal epithelium, acts on immature sperm cells within the duct, modulating the degree of unsaturation of the fatty acyl components of phosphatidylcholines required for acrosome assembly and sperm cell motility (PubMed:20424323). Facilitates the replacement of fatty acyl chains in phosphatidylcholines in sperm membranes from omega-6 and omega-9 to omega-3 polyunsaturated fatty acids (PUFAs) (PubMed:20424323). Coupled to lipoxygenase pathway, may process omega-6 PUFAs to generate oxygenated lipid mediators in the male reproductive tract (PubMed:20424323). At pericentrosomal preciliary compartment, negatively regulates ciliogenesis likely by regulating endocytotic recycling of ciliary membrane protein (By similarity). Coupled to cyclooxygenase pathway provides arachidonate to generate prostaglandin E2 (PGE2), a potent immunomodulatory lipid in inflammation and tumorigenesis (By similarity). At colonic epithelial barrier, preferentially hydrolyzes phospholipids having arachidonate and docosahexaenoate at sn-2 position, contributing to the generation of oxygenated metabolites involved in colonic stem cell homeostasis (PubMed:28947740). Releases C16:0 and C18:0 lysophosphatidylcholine subclasses from neuron plasma membranes and promotes neurite outgrowth and neuron survival (PubMed:17868035).
Domains: Phospholip_A2_2 (PF05826)

Reactions:
Phosphatidylcholine + Water = 1-acylglycerophosphocholine + a carboxylate (experimental data)
Phosphatidylcholine + Water = 1-Acyl-sn-glycero-3-phosphocholine + Fatty acid (experimental data; R01315)
Phosphatidylcholine + Water = 1-Acyl-sn-glycero-3-phosphocholine + Arachidonic acid (experimental data; R01317)
Phosphatidylethanolamine + Water = 1-Acyl-sn-glycero-3-phosphoethanolamine + Fatty acid (experimental data; R02053)
Phosphatidylcholine + Water = 1-Acyl-sn-glycero-3-phosphocholine + Linoleic acid (experimental data; R07064)
O-1-Alk-1-enyl-2-acyl-sn-glycero-3-phosphoethanolamine + Water = 1-(1-Alkenyl)-sn-glycero-3-phosphoethanolamine + Carboxylate (experimental data; R07379)
1-Radyl-2-acyl-sn-glycero-3-phosphocholine + Water = 1-Organyl-2-lyso-sn-glycero-3-phosphocholine + Carboxylate (experimental data; R07387)
Phosphatidylcholine + Water = 1-Acyl-sn-glycero-3-phosphocholine + alpha-Linolenic acid (experimental data; R07859)

Associated metabolites:
Lysophosphatidylcholine

Pathways:
alpha-Linolenic acid metabolism (map00592); Arachidonic acid metabolism (map00590); Ether lipid metabolism (map00565); Fat digestion and absorption (map04975); Glycerophospholipid metabolism (map00564); Linoleic acid metabolism (map00591); Pancreatic secretion (map04972); Ras signaling pathway (map04014); Vascular smooth muscle contraction (map04270)

Gene Ontology:
Biological process: cell development; phosphatidylserine metabolic process; positive regulation of neuron projection development; high-density lipoprotein particle remodeling; phosphatidylglycerol metabolic process; low-density lipoprotein particle remodeling; positive regulation of macrophage derived foam cell differentiation; lipoxygenase pathway; phosphatidylethanolamine metabolic process; negative regulation of gene expression; positive regulation of cytokine production involved in inflammatory response; macrophage activation; arachidonic acid secretion; positive regulation of prostaglandin biosynthetic process; cilium morphogenesis; positive regulation of prostaglandin secretion; phosphatidylcholine metabolic process; phosphatidylinositol metabolic process; sperm axoneme assembly; phosphatidic acid metabolic process; mast cell degranulation; regulation of endocytic recycling; positive regulation of mast cell differentiation; positive regulation of histamine secretion by mast cell; negative regulation of amyloid-beta clearance; acrosome assembly; phospholipid metabolic process; production of molecular mediator involved in inflammatory response; negative regulation of neuron apoptotic process; cell maturation
Cellular component: recycling endosome; plasma membrane; extracellular region; centriole
Molecular function: metal ion binding; phospholipase activity; calcium-dependent phospholipase A2 activity; phospholipase A2 activity consuming 1,2-dioleoylphosphatidylethanolamine); phospholipase A2 activity (consuming 1,2-dipalmitoylphosphatidylcholine)

References:
PMID 16141072, PMID 19468303, PMID 17868035, PMID 20424323, PMID 23624557, PMID 28947740